Oxalates
organism not stated, Comparative Toxicogenomics Database, MeSH D010070

Oxalates results in decreased susceptibility to protein:
- NGF (PMID 21981408)

Interactions in context:
- Oxalates inhibits the reaction [NGF protein results in increased expression of GAP43 protein] (PMID 21981408)
- [Magnesium Sulfate co-treated with Calcium Gluconate] inhibits the reaction [Oxalates inhibits the reaction [NGF protein results in increased transport of Calcium]] (PMID 21981408)
- [Magnesium Sulfate co-treated with Calcium Gluconate] inhibits the reaction [Oxalates results in decreased susceptibility to NGF protein] (PMID 21981408)
- Oxalates inhibits the reaction [NGF protein results in increased transport of Calcium] (PMID 21981408)
- SLC26A1 affects the localization of Oxalates (PMID 20160351)
- SLC26A1 affects the transport of Oxalates (PMID 20160351)
